An enzyme

Reaction
* ATP + H2O + alpha-factor[side 1] = ADP + phosphate + alpha-factor[side 2]

Substrates
* ATP; H2O; alpha-factor[side 1]

Products
* ADP; phosphate; alpha-factor[side 2]

This enzyme is ABC-type alpha-factor-pheromone transporter.
EC 7.4.2.7
Class: Translocases > Catalysing the translocation of amino acids and peptides > Linked to the hydrolysis of a nucleoside triphosphate
Systematic name: ATP phosphohydrolase (ABC-type, alpha-factor-exporting)
Also called: alpha-factor-transporting ATPase; alpha-factor-pheromone transporting ATPase

Comment
* An ATP-binding cassette (ABC) type transporter, characterized by the presence of two similar ATP-binding domains/proteins and two integral membrane domains/proteins. Does not undergo phosphorylation during the transport process. A yeast enzyme that exports the alpha-factor sex pheromone.

History
* EC 7.4.2.7 created 2000 as EC 3.6.3.48, transferred 2018 to EC 7.4.2.7

References
* Michaelis S. STE6, the yeast a-factor transporter. Semin Cell Biol 4:17-27 (1993) PMID:8095825
* Saier MH Jr. Molecular phylogeny as a basis for the classification of transport proteins from bacteria, archaea and eukarya. Adv Microb Physiol 40:81-136 (1998) PMID:9889977
